A pathway in Homo sapiens.

Steps of the pathway (the order is not curated; it follows the arrows of the diagram):
1. APAF1 [motor neuron] leads to CASP9 [motor neuron]
2. CASP9 [motor neuron] leads to CASP3 [motor neuron]
3. CASP3 [motor neuron] leads to Neuron death [motor neuron] (dashed line)
4. NO [astrocyte] leads to NO (dashed line; Translocation)
5. NO leads to NO [motor neuron] (dashed line; Translocation)
6. NO [motor neuron] is converted to ONOO- [motor neuron] (also taking part, side not shown in the drawing: O2- [motor neuron])
7. ONOO- [motor neuron] -- Reactive oxygen species (ROS) [motor neuron]
8. ONOO- [motor neuron] leads to NEFM [motor neuron] (with SOD1 [motor neuron])
9. NEFM [motor neuron] leads to Aggregates [motor neuron] (dashed line)
10. Aggregates [motor neuron] leads to Impairment of axonal transport [motor neuron] (dashed line)
11. Impairment of axonal transport [motor neuron] leads to Neuron death [motor neuron] (dashed line)
12. CASP1 [motor neuron] leads to BID [motor neuron]
13. BID [motor neuron] leads to tBid [mitochondria]
14. tBid [mitochondria] leads to CYTC (CST3) [motor neuron] (promoted by BAX [mitochondria]; inhibited by BCL2 [mitochondria]; dashed line)
15. CYTC (CST3) [motor neuron] leads to CASP9 [motor neuron]
16. SOD1 [motor neuron] leads to Reactive oxygen species (ROS) [motor neuron]
17. SOD1 [motor neuron] leads to Aggregates [motor neuron]
18. SOD1 [motor neuron] inhibits Derlin-1 (DERL1) [endoplasmic reticulum (er)]
19. Reactive oxygen species (ROS) [motor neuron] is converted to DNA damage [motor neuron] (dashed line)
20. Reactive oxygen species (ROS) [motor neuron] inhibits PPP3CA:PPP3CB:PPP3CC complex (inhibited by SOD1 [motor neuron])
21. Reactive oxygen species (ROS) [motor neuron] inhibits EAAT2 (SLC1A2) [astrocyte]
22. DNA damage [motor neuron] is converted to TP53 [motor neuron]
23. TP53 [motor neuron] leads to Neuron death [motor neuron] (dashed line)
24. Aggregates [motor neuron] inhibits BCL2 [mitochondria]
25. Aggregates [motor neuron] leads to Disturbance of mitochondrial respiration [mitochondria] (dashed line)
26. Aggregates [motor neuron] inhibits TOM40 (TOMM40) [mitochondria]
27. Aggregates [motor neuron] inhibits [Proteasome] [motor neuron]
28. Disturbance of mitochondrial respiration [mitochondria] leads to ATP depletion Fall in mitochondrial membrane potential [mitochondria] (dashed line)
29. ATP depletion Fall in mitochondrial membrane potential [mitochondria] leads to Low Ca²⁺ buffering capacity [mitochondria] (dashed line)
30. ATP depletion Fall in mitochondrial membrane potential [mitochondria] leads to Neuron death [motor neuron] (dashed line)
31. [Proteasome] [motor neuron] leads to Ubiquitin proteosome dysfunction [motor neuron] (dashed line)
32. Ubiquitin proteosome dysfunction [motor neuron] leads to Neuron death [motor neuron] (dashed line)
33. Derlin-1 (DERL1) [endoplasmic reticulum (er)] is converted to Accumulation of misfolded proteins [endoplasmic reticulum (er)] (dashed line)
34. Accumulation of misfolded proteins [endoplasmic reticulum (er)] is converted to ER stress [endoplasmic reticulum (er)] (dashed line)
35. ER stress [endoplasmic reticulum (er)] leads to CASP12 [endoplasmic reticulum (er)] (dashed line)
36. ER stress [endoplasmic reticulum (er)] leads to ASK1 (MAP3K5) [endoplasmic reticulum (er)] (dashed line)
37. CASP12 [endoplasmic reticulum (er)] leads to Neuron death [motor neuron] (dashed line)
38. ASK1 (MAP3K5) [endoplasmic reticulum (er)] leads to Neuron death [motor neuron] (dashed line)
39. Low Ca²⁺ buffering capacity (Ca²⁺) leads to Ca²⁺ [motor neuron] (dashed line)
40. Ca²⁺ [motor neuron] leads to Increased ROS [mitochondria] (dashed line)
41. Ca²⁺ [motor neuron] leads to Ca²⁺ [endoplasmic reticulum (er)] (dashed line)
42. Ca²⁺ [motor neuron] leads to NOS1 [motor neuron] (dashed line)
43. Increased ROS [mitochondria] leads to Reactive oxygen species (ROS) [motor neuron] (dashed line)
44. Ca²⁺ [endoplasmic reticulum (er)] leads to Increased ROS [mitochondria] (dashed line)
45. L-Glutamic acid [presynaptic neuron] is converted to L-Glutamic acid (dashed line)
46. L-Glutamic acid leads to L-Glutamic acid [astrocyte] (with EAAT2 (SLC1A2) [astrocyte])
47. L-Glutamic acid leads to Ca²⁺ [motor neuron] (with GRIA1)
48. TNFalpha [microglial cell] leads to TNFalpha (dashed line)
49. TNFalpha leads to DAXX [motor neuron] (with TNFR (TNFRSF1A))
50. DAXX [motor neuron] leads to ASK1 (MAP3K5) [motor neuron]
51. ASK1 (MAP3K5) [motor neuron] -- p38 (MAPK14) [motor neuron] (with MKK6 (MAP2K6):MKK3 (MAP2K2) complex)
52. p38 (MAPK14) [motor neuron] leads to DNA [nucleus] (dashed line)
53. p38 (MAPK14) [motor neuron] leads to NEFL [motor neuron]
54. DNA [nucleus] leads to NOS1 [motor neuron]
55. L-Arginine [motor neuron] is converted to NO [motor neuron] (catalysed by NOS1 [motor neuron])
56. NO [microglial cell] leads to NO (dashed line)
57. NO leads to NO [motor neuron] (dashed line)
58. NEFH [motor neuron] -- PRPH [motor neuron]
59. Mitochondria [motor neuron] leads to O2- [motor neuron] (dashed line)
60. O2- [motor neuron] -- Reactive oxygen species (ROS) [motor neuron]
61. O2- [motor neuron] leads to H₂O₂ [motor neuron] (with SOD1 [motor neuron])
62. H₂O₂ [motor neuron] leads to OH [motor neuron] (with SOD1 [motor neuron])
63. H₂O₂ [motor neuron] leads to H₂O [motor neuron] (catalysed by GPX1 [motor neuron])
64. OH [motor neuron] -- Reactive oxygen species (ROS) [motor neuron]
65. OH [motor neuron] leads to NEFM [motor neuron]
66. ALS2 [motor neuron] leads to RAB5A [motor neuron]
67. ALS2 [motor neuron] -- RAC1 [motor neuron]
68. RAB5A [motor neuron] leads to Abnormal Rab5 dependent endycytosis? [motor neuron] (dashed line)
69. Cu [motor neuron] leads to SOD1 [motor neuron] (with CCS [motor neuron])

Also drawn, without a connecting line: BAD [motor neuron]; BCL2L1 [mitochondria]; CAT [motor neuron]

Gene products (38): PPP3CA, MAPK14, NOS1, CST3, PPP3CB, RAB5A, MAP2K6, NEFH, ALS2, TNF, NEFM, CAT, MAP2K2, RAC1, PPP3CC, CCS, GPX1, DAXX, MAP3K5, NEFL, PRPH, SLC1A2, TP53, APAF1, CASP3, CASP9, DERL1, CASP1, BID, SOD1, TOMM40, BCL2, BCL2L1, BAX, BAD, CASP12, TNFRSF1A, GRIA1

Small molecules: H₂O₂ (HMDB0003125), Cu (HMDB0000657), NO (HMDB0003378), H₂O (HMDB0002111), Reactive oxygen species (ROS) (CHEBI:26523), OH (HMDB0001039), O2- (HMDB0002168), Ca²⁺ (HMDB0000464), L-Arginine (HMDB0000517), ONOO- (HMDB0002179), L-Glutamic acid (HMDB0000148), Ca²⁺ (KEGG Compound C00076)

This is the pathway: Amyotrophic lateral sclerosis (ALS)
Homo sapiens pathway, WikiPathways WP2447
Classified as: disease pathway; amyotrophic lateral sclerosis; neuron; astrocyte; microglial cell

Amyotrophic lateral sclerosis (ALS) is a progressive, lethal, degenerative disorder of motor neurons. The hallmark of this disease is the selective death of motor neurons in the brain and spinal cord, leading to paralysis of voluntary muscles. Mutant superoxide dismutase 1 (SOD1), as seen in some familial ALS (FALS) cases, is unstable, forming aggregates in the motor neuron cytoplasm, axoplasm and mitochondria. Within mitochondria, mutant SOD1 may interfere with the anti-apoptotic function of Bcl-2, affect mitochondrial import by interfering with the translocation machinery (TOM/TIM), and generate toxic free radicals (ROS). Reactive oxygen species (ROS), produced within mitochondria, inhibit the function of EAAT2, the main glial glutamate transporter protein, responsible for most of the reuptake of synaptically released glutamate. Glutamate excess increases intracellular calcium, which enhances oxidative stress and mitochondrial damage. Mutant SOD1 can also trigger oxidative reactions , which can then cause damage through the formation of hydroxyl radicals or via nitration of tyrosine residues on proteins. Nitration may target neurofilament proteins, affecting axonal transport. Collectively, these mechanisms are predicted to disturb cellular homeostasis, ultimately triggering motor neuron death.

Proteins on this pathway have targeted assays available via the CPTAC Assay Portal.

Linked pathways: p53 signaling pathway; Apoptosis; Synaptic transmission, glutamatergic; Proteasome; MAPK signaling pathway
Diagram labels: Activation; Reduced expression; Increased expression; Astrocyte; Mitochondrial dysfunction; Mitochondria; Increase in cytosolic Ca²⁺; Motor neuron; Endoplasmic reticulum (ER); Presynaptic neuron; Elevated glutamate levels; Microglial cell; Neurofilament damage
References:
- Flomen R et al. (2011) Increased RNA editing in EAAT2 pre-mRNA from amyotrophic lateral sclerosis patients: involvement of a cryptic polyadenylation site. Neurosci Lett. PMID 21569822